Organism: Homo sapiens

Regulation collected from pathway and interaction resources:
- Binding partners, no direction known: ACIN1 [HPRD, SPIKE; PMID 16169070, 17145710]; CUL3 [HINT, IntAct, Lit-BM-17; PMID 33961781, 34591642, 21988832, 21145461]; DLG5 [HPRD, SPIKE; PMID 16169070, 17145710]; LAMA5 [HPRD, SPIKE; PMID 16169070, 17145710]

Intercellular roles and location: intracellular

Target: BTBD10
Identifier: Q9BSF8
Protein name: BTB/POZ domain-containing protein 10